Curated chemical-gene interactions, Comparative Toxicogenomics Database
Organism: Homo sapiens

The compound results in increased expression of protein:
- ESR2 (PMID 19270784)
- PPP3CB (PMID 34023961)

The compound results in decreased phosphorylation of protein:
- DNM1L (PMID 34023961)

The compound results in decreased activity of protein:
- ESR2 (PMID 25106122)

Interactions in context:
- the compound inhibits the reaction [bisphenol A inhibits the reaction [Doxorubicin results in increased expression of CLU mRNA]] (PMID 26320837)
- the compound inhibits the reaction [[Cadmium Chloride results in increased abundance of Cadmium] which results in increased expression of CXCL8 mRNA] (PMID 30478740)
- [the compound co-treated with Cyclosporine] inhibits the reaction [bisphenol F results in decreased phosphorylation of DNM1L protein] (PMID 34023961)
- the compound inhibits the reaction [Estradiol results in increased phosphorylation of DNM1L protein] (PMID 34023961)
- the compound binds to and results in decreased activity of ESR2 protein (PMID 24425189)
- the compound inhibits the reaction [bisphenol AF results in increased expression of ESR2 mRNA alternative form] (PMID 29743443)
- the compound inhibits the reaction [luteolin-7-glucoside inhibits the reaction [1-Methyl-4-phenylpyridinium results in decreased phosphorylation of ESR2 protein]] (PMID 31381935)
- [the compound results in decreased activity of ESR2 protein] inhibits the reaction [Estradiol results in increased activity of ESR2 protein] (PMID 22613215)
- [the compound results in decreased activity of ESR2 protein] inhibits the reaction [icaritin results in increased activity of ESR2 protein] (PMID 22613215)
- the compound inhibits the reaction [luteolin-7-glucoside inhibits the reaction [1-Methyl-4-phenylpyridinium results in decreased expression of FOS protein]] (PMID 31381935)
- the compound inhibits the reaction [4-methyl-2,4-bis(4-hydroxyphenyl)pent-1-ene results in decreased expression of GPER1 mRNA] (PMID 34602561)
- the compound inhibits the reaction [[Cadmium Chloride results in increased abundance of Cadmium] which results in increased expression of IL6 mRNA] (PMID 30478740)
- the compound inhibits the reaction [Cadmium Chloride results in increased phosphorylation of and results in increased activity of MAPK1 protein] (PMID 27071941)
- the compound inhibits the reaction [Estradiol results in increased phosphorylation of and results in increased activity of MAPK1 protein] (PMID 27071941)
- the compound inhibits the reaction [luteolin-7-glucoside inhibits the reaction [1-Methyl-4-phenylpyridinium results in decreased phosphorylation of MAPK1 protein]] (PMID 31381935)
- the compound inhibits the reaction [Cadmium Chloride results in increased phosphorylation of and results in increased activity of MAPK3 protein] (PMID 27071941)
- the compound inhibits the reaction [Estradiol results in increased phosphorylation of and results in increased activity of MAPK3 protein] (PMID 27071941)
- the compound inhibits the reaction [luteolin-7-glucoside inhibits the reaction [1-Methyl-4-phenylpyridinium results in decreased phosphorylation of MAPK3 protein]] (PMID 31381935)
- the compound inhibits the reaction [bisphenol F results in increased expression of PPP3CB protein] (PMID 34023961)
- the compound inhibits the reaction [luteolin-7-glucoside inhibits the reaction [1-Methyl-4-phenylpyridinium results in decreased phosphorylation of STAT3 protein]] (PMID 31381935)
- the compound inhibits the reaction [bisphenol A results in decreased activity of TERT protein] (PMID 29192164)
- the compound inhibits the reaction [[Cadmium Chloride results in increased abundance of Cadmium] which results in increased expression of TNF mRNA] (PMID 30478740)

Effects on cell and tissue processes:
- the compound inhibits the reaction [1-(4-(6-bromobenzo(1,3)dioxol-5-yl)-3a,4,5,9b-tetrahydro-3H-cyclopenta(c)quinolin-8-yl)ethanone results in increased apoptotic process], in Insulin-Secreting Cells, Cell Line, Transformed (PMID 35461094)
- the compound inhibits the reaction [bazedoxifene inhibits the reaction [TGFA protein results in increased cell migration]], in Hepatocytes, Cell Line, Tumor (PMID 35007301)
- the compound inhibits the reaction [ERB 041 inhibits the reaction [TGFA protein results in increased cell migration]], in Hepatocytes, Cell Line, Tumor (PMID 35007301)
- the compound inhibits the reaction [Raloxifene Hydrochloride inhibits the reaction [TGFA protein results in increased cell migration]], in Hepatocytes, Cell Line, Tumor (PMID 35007301)
- the compound inhibits the reaction [bisphenol F affects cellular calcium ion homeostasis], in Embryonic Stem Cells, Myocytes, Cardiac (PMID 34023961)
- the compound promotes the reaction [Cyclosporine inhibits the reaction [bisphenol F affects cellular calcium ion homeostasis]], in Embryonic Stem Cells, Myocytes, Cardiac (PMID 34023961)
- Cyclosporine promotes the reaction [the compound inhibits the reaction [bisphenol F affects cellular calcium ion homeostasis]], in Embryonic Stem Cells, Myocytes, Cardiac (PMID 34023961)
- [Estradiol co-treated with the compound] affects cellular calcium ion homeostasis, in Embryonic Stem Cells, Myocytes, Cardiac (PMID 34023961)
- the compound inhibits the reaction [bisphenol A results in increased cellular metabolic process], in MCF-7 Cells (PMID 30552153)
- the compound promotes the reaction [1-(4-(6-bromobenzo(1,3)dioxol-5-yl)-3a,4,5,9b-tetrahydro-3H-cyclopenta(c)quinolin-8-yl)ethanone results in decreased cellular metabolic process], in MCF-7 Cells (PMID 34602561)
- [the compound co-treated with Cyclosporine] inhibits the reaction [bisphenol F results in increased mitochondrial fission], in Embryonic Stem Cells, Myocytes, Cardiac, Mitochondria (PMID 34023961)
- the compound inhibits the reaction [Estradiol results in decreased mitochondrial fission], in Embryonic Stem Cells, Myocytes, Cardiac, Mitochondria (PMID 34023961)
- the compound inhibits the reaction [luteolin-7-glucoside inhibits the reaction [1-Methyl-4-phenylpyridinium results in increased negative regulation of cell population proliferation]], in Neural Stem Cells, Cell Line, Tumor (PMID 31381935)
- the compound results in increased negative regulation of cell population proliferation, in Neural Stem Cells, Cell Line, Tumor (PMID 31381935)
- the compound inhibits the reaction [bisphenol A results in increased positive regulation of cell population proliferation], in Adrenal Cortex, Cell Line, Tumor (PMID 29307715)
- the compound inhibits the reaction [Cadmium Chloride results in increased positive regulation of ERK1 and ERK2 cascade], in Lung, Cell Line, Tumor (PMID 27071941)
- the compound inhibits the reaction [Estradiol results in increased positive regulation of ERK1 and ERK2 cascade], in Lung, Cell Line, Tumor (PMID 27071941)
- the compound inhibits the reaction [bisphenol S results in increased positive regulation of estradiol secretion], in Ovary, Granulosa Cells, Cell Line, Transformed (PMID 37717640)
- the compound inhibits the reaction [bisphenol S results in increased positive regulation of progesterone secretion], in Ovary, Granulosa Cells, Cell Line, Transformed (PMID 37717640)
- the compound inhibits the reaction [bisphenol A results in increased positive regulation of reactive oxygen species biosynthetic process], in Neutrophils, Cells, Cultured (PMID 30088793)
- the compound inhibits the reaction [bisphenol A results in increased positive regulation of smoothened signaling pathway], in Adrenal Cortex, Cell Line, Tumor (PMID 29307715)
- the compound inhibits the reaction [bisphenol F results in increased protein serine/threonine phosphatase activity], in Embryonic Stem Cells, Myocytes, Cardiac (PMID 34023961)
- the compound promotes the reaction [Cyclosporine inhibits the reaction [bisphenol F results in increased protein serine/threonine phosphatase activity]], in Embryonic Stem Cells, Myocytes, Cardiac (PMID 34023961)
- Cyclosporine promotes the reaction [the compound inhibits the reaction [bisphenol F results in increased protein serine/threonine phosphatase activity]], in Embryonic Stem Cells, Myocytes, Cardiac (PMID 34023961)
- the compound affects protein targeting to mitochondrion, in Embryonic Stem Cells, Myocytes, Cardiac, Mitochondria (PMID 34023961)
- [the compound affects protein targeting to mitochondrion] which results in increased import of DNM1L protein, in Embryonic Stem Cells, Myocytes, Cardiac, Mitochondria (PMID 34023961)
- the compound inhibits the reaction [[bisphenol F affects protein targeting to mitochondrion] which results in increased import of DNM1L protein], in Embryonic Stem Cells, Myocytes, Cardiac, Mitochondria (PMID 34023961)
- Estradiol inhibits the reaction [[the compound affects protein targeting to mitochondrion] which results in increased import of DNM1L protein], in Embryonic Stem Cells, Myocytes, Cardiac, Mitochondria (PMID 34023961)

Compound: 4-(2-phenyl-5,7-bis(trifluoromethyl)pyrazolo(1,5-a)pyrimidin-3-yl)phenol (MeSH C556295)
